Reaction: beta-D-mannoside mannohydrolase
KEGG reaction R08613

## Equation
beta-D-Mannoside + H2O <=> ROH + D-Mannose

## Compounds
* H2O (C00001, H2O)
* D-Mannose (C00159, C6H12O6)
* ROH (C01335, HOR)
* beta-D-Mannoside (C02478)

## Substrate-product pairs
* ROH / beta-D-Mannoside (RC00529)
* D-Mannose / beta-D-Mannoside (RC00530)

## Enzymes
* beta-mannosidase (EC 3.2.1.25)
